Pathway figure: Targeting Inflammasome Activation in COVID-19: Delivery of RNA Interference-Based Therapeutic Molecules
Paper: Targeting Inflammasome Activation in COVID-19: Delivery of RNA Interference-Based Therapeutic Molecules. Lealem Gedefaw, et al. Biomedicines. 2021 Dec;9(12):1823. PMC8698532, F2
Possible Homo sapiens genes, matched automatically to the figure's text: NLRP3, XIST, NEAT1, TLR4, SPRY1, TW, KCNQ1OT1
Possible Mus musculus genes, matched automatically to the figure's text: Nlrp3, Xist, Gm15441, Neat1, Tlr4, Gm4419, Spry1, Kcnq1ot1

Caption: The mechanism of NLRP3 pathway activation and its regulation by ncRNAs. (A) The priming of NLRP3 occurs when TLR4 senses some PAMPs and activates the NF-kB pathway, which helps in the expression and release of pro-IL-1β. Both PAMP and DAMP molecules result in the inflammasome activation and release of pro-inflammatory cytokines. Non-coding RNAs can regulate the expression of NLRP3 inflammasome at various stages. miR-16 blocks NLRP3 activation by specifically targeting TLR4 receptors. MiR-495 and miR-223 specifically target the NLRP3. MiR-214 binds caspase 1. The lncRNA EPS inhibits the expression of ASC protein. ncRNAs also positively regulate the activation of NLRP3 inflammasome. MiR-21 regulates NLRP3 expression via ERK/SPRY/SMAD pathways, and results in mitochondrial dysfunction and ROS generation, which trigger inflammasome activation. This process induces liver fibrosis. The lncRNA NEAT1 helps in the assembly of NLRP3 and downstream factors, such as caspase 1 and IL-1β. KCNQ1OT1 binds miR-214, thus preventing its binding with caspase 1. The lncRNA COX-2 and GM4419 enhance NLRP3 expression by interacting with NF-kB. The lncRNA ANRIL regulates NLRP3 by the upregulation of the BRCC3 gene. The lnc Gm15441 and lnc XIST suppress the expression of NLRP3. (B) miRNAs in patients with COVID-19 and SARS-CoV-2-derived miRNAs dysregulate the immune system, resulting in ARDS. Ang II—angiotensin II; ANRIL—antisense RNA in the INK4 locus; ARDS—acute respiratory distress syndrome; ASC—apoptosis-associated speck-like protein containing a caspase activation and recruitment domain; COVID-19—coronavirus disease 2019; COX-2—Cyclooxygenase-2; DAMPs—damage-associated molecular patterns; EPS—epidermal growth factor receptor pathway substrate; ERK—extracellular regulated MAP kinase; IL-1β—interleukin 1 beta; LPS—lipopolysaccharide; lncRNA—long non-coding RNA; miRNA—microRNA; NEAT 1—nuclear paraspeckle assembly transcript 1; NF-kB—nuclear factor kappa light chain stimulation of activated B cells; NLRP3—nucleotide-binding oligomerization domain, leucine-rich repeat, and pyrin domain-containing 3 protein; PAMPs—pathogen-associated molecular patterns; ROS—reactive oxygen specious, SARS-CoV-2—severe acute respiratory syndrome coronavirus 2; SMAD—mothers against DPP homolog 2; SPRY1—sprouty RTK signaling antagonist 1; TLR—Toll-like receptor; v-miRNAs—viral microRNAs; XIST—X-inactive specific transcript. The symbol “⊥” indicates inhibition; solid arrow indicates the direction of effect; dotted arrow indicates alternative mechanisms.
